Pathway figure: Tumor angiogenesis leads to non-functional blood vessels
Paper: The Inhibition of Vessel Co-Option as an Emerging Strategy for Cancer Therapy. Iván Carrera-Aguado, et al. Int J Mol Sci. 2024 Jan;25(2). PMC10815934, F1
Text mining of the figure suggests these Homo sapiens genes: VEGFA, VEGFB, VEGFC, VEGFD, PGF, KDR, FLT1, FLT4, MAP2K7, MAP2K1, MAP2K2, AKT1, AKT2, AKT3, PIK3CA, PIK3CB, PIK3CD, PIK3CG, PIK3R3, PIK3R4, PIK3R5, PIK3R6, PIK3R1, PIK3R2, EPHB2, MAPK1, MAPK3, MAPK11, MAPK12, MAPK13, MAPK14, MAPK8, MAPK9, MAPK10, ANGPT1, TM7SF2, TEK

Caption: Tumor angiogenesis leads to non-functional blood vessels. Small tumors have an avascular growth, receiving nutrients and oxygen by diffusion. When they reach a certain size and the levels of pro-angiogenic factors (such as VEGF) are higher than the anti-angiogenic factors, an angiogenic switch takes place. VEGF signaling through its receptor VEGFR2 promotes endothelial cell proliferation, migration and survival to by the activation of multiple pathways, which lead to angiogenesis. Tumor blood vessels are poorly covered by pericytes and leaky leading to increased hypoxia. Hypoxia in solid tumors is also generated for the rapid growth of tumors that increase the oxygen demand that cannot be supplied [13]. Pericytes secrete Ang1, which binds with the Tie-2 receptor in endothelial cells. Ang 1 promotes the interaction between endothelial cells and pericytes to stabilize the new vessels’ structure. Nevertheless, the tumor vessels are not mature because the pericyte coverage is partial. Consequently, they have high permeability and are not functional resulting in a poor drug delivery and ineffective therapies. Created with BioRender.com, accessed on 8 January 2024
